Disease: liver cancer
Species: Mus musculus
Database: PhosphoSitePlus disease-associated sites

Proteins with decreased modification (1):
- Cebpa (CCAAT/enhancer binding protein alpha): S193-p decreased; PMID 15684384
